Sftpb (MGI:MGI:109516)
Organism: Mus musculus
Type: Gene Ontology causal activity model

Other statements:
- Sftpb (located in cytoplasm (part of epithelial cell; part of left lung rudiment epithelium)) [direct assay: PMID 8813084]
- Sftpb (located in cytoplasm (part of epithelial cell; part of main bronchus epithelium)) [direct assay: PMID 8813084]
- Sftpb (located in cytoplasm (part of right lung rudiment epithelium; part of epithelial cell)) [direct assay: PMID 8813084]
- Sftpb (located in cytoplasm) [direct assay: PMID 24191021]